Curated chemical-gene interactions, Comparative Toxicogenomics Database
Organism: Homo sapiens

Effects on cell and tissue processes:
- [aristolochic acid I affects cellular metabolic process] which results in increased abundance of the compound, in Kidney, Cell Line (PMID 33212167)

Compound: 2-pyrrolecarboxylic acid (MeSH C002986)
